5-hydroxyindole
Oryctolagus cuniculus, Comparative Toxicogenomics Database, MeSH C026785

Interactions in context:
- ST1A8 protein results in increased sulfation of 5-hydroxyindole (PMID 11181495)
